Organism: Mus musculus
Source: miRTarBase
Content: experimentally tested microRNA to target interactions; genes are those of the organism named

Weak evidence from HITS-CLIP聽, PMID 24038734 (2):
Bach1, Dhodh

microRNA: hsa-miR-4719
